1,1-diphenyl-2-picrylhydrazyl
organism not stated, Comparative Toxicogenomics Database, MeSH C004931

Effects on cell and tissue processes:
- [Resveratrol analog results in increased cell redox homeostasis] which results in decreased abundance of 1,1-diphenyl-2-picrylhydrazyl (PMID 27159630)
- [Resveratrol results in increased cell redox homeostasis] which results in decreased abundance of 1,1-diphenyl-2-picrylhydrazyl (PMID 27159630)
